Pathway figure: Targeting the PI3K/AKT/mTOR Signaling Pathway in Lung Cancer: An Update Regarding Potential Drugs and Natural Products
Paper: Targeting the PI3K/AKT/mTOR Signaling Pathway in Lung Cancer: An Update Regarding Potential Drugs and Natural Products. Iksen, et al. Molecules. 2021 Jul;26(13):4100. PMC8271933, F2
Text mining of the figure suggests these Homo sapiens genes: CSH2, C2, CAT

Caption: Structure of class IA PI3K (created with BioRender.com). Each class IA PI3K consists of p110 catalytic and p85 regulatory subunits.
